Acrolein (part 21 of 29)
Homo sapiens, Comparative Toxicogenomics Database, MeSH D000171

- [Air Pollutants results in increased abundance of [Acrolein co-treated with methacrylaldehyde co-treated with alpha-pinene co-treated with Ozone]] which results in decreased expression of RO60 mRNA (PMID 32699268)
- [Acrolein co-treated with methacrylaldehyde co-treated with alpha-pinene co-treated with Ozone] affects the expression of RPAP1 mRNA (PMID 32699268)
- [Acrolein co-treated with methacrylaldehyde co-treated with Ozone] results in increased expression of RPAP1 mRNA (PMID 32845096)
- [Air Pollutants results in increased abundance of [Acrolein co-treated with methacrylaldehyde co-treated with alpha-pinene co-treated with Ozone]] which affects the expression of RPAP1 mRNA (PMID 32699268)
- [Acrolein co-treated with methacrylaldehyde co-treated with Ozone] results in increased expression of RPE mRNA (PMID 32845096)
- [Acrolein co-treated with methacrylaldehyde co-treated with alpha-pinene co-treated with Ozone] results in increased expression of RPGRIP1L mRNA (PMID 32699268)
- [Air Pollutants results in increased abundance of [Acrolein co-treated with methacrylaldehyde co-treated with alpha-pinene co-treated with Ozone]] which results in increased expression of RPGRIP1L mRNA (PMID 32699268)
- [Acrolein co-treated with methacrylaldehyde co-treated with alpha-pinene co-treated with Ozone] results in increased expression of and results in increased oxidation of RPL10 mRNA (PMID 32699268)
- [Acrolein co-treated with methacrylaldehyde co-treated with Ozone] results in increased expression of RPL10 mRNA (PMID 32845096)
- [Air Pollutants results in increased abundance of [Acrolein co-treated with methacrylaldehyde co-treated with alpha-pinene co-treated with Ozone]] which results in increased expression of and results in increased oxidation of RPL10 mRNA (PMID 32699268)
- [Acrolein co-treated with methacrylaldehyde co-treated with alpha-pinene co-treated with Ozone] results in increased expression of RPL10A mRNA (PMID 32699268)
- [Air Pollutants results in increased abundance of [Acrolein co-treated with methacrylaldehyde co-treated with alpha-pinene co-treated with Ozone]] which results in increased expression of RPL10A mRNA (PMID 32699268)
- [Acrolein co-treated with methacrylaldehyde co-treated with alpha-pinene co-treated with Ozone] results in increased expression of RPL11 mRNA (PMID 32699268)
- [Air Pollutants results in increased abundance of [Acrolein co-treated with methacrylaldehyde co-treated with alpha-pinene co-treated with Ozone]] which results in increased expression of RPL11 mRNA (PMID 32699268)
- [Acrolein co-treated with methacrylaldehyde co-treated with alpha-pinene co-treated with Ozone] results in increased oxidation of RPL13 mRNA (PMID 32699268)
- [Acrolein co-treated with methacrylaldehyde co-treated with Ozone] results in increased oxidation of RPL13 mRNA (PMID 32845096)
- [Air Pollutants results in increased abundance of [Acrolein co-treated with methacrylaldehyde co-treated with alpha-pinene co-treated with Ozone]] which results in increased oxidation of RPL13 mRNA (PMID 32699268)
- [Acrolein co-treated with methacrylaldehyde co-treated with alpha-pinene co-treated with Ozone] results in increased oxidation of RPL15 mRNA (PMID 32699268)
- [Air Pollutants results in increased abundance of [Acrolein co-treated with methacrylaldehyde co-treated with alpha-pinene co-treated with Ozone]] which results in increased oxidation of RPL15 mRNA (PMID 32699268)
- [Acrolein co-treated with methacrylaldehyde co-treated with alpha-pinene co-treated with Ozone] results in increased oxidation of RPL17 mRNA (PMID 32699268)
- [Acrolein co-treated with methacrylaldehyde co-treated with Ozone] results in increased oxidation of RPL17 mRNA (PMID 32845096)
- [Air Pollutants results in increased abundance of [Acrolein co-treated with methacrylaldehyde co-treated with alpha-pinene co-treated with Ozone]] which results in increased oxidation of RPL17 mRNA (PMID 32699268)
- [Acrolein co-treated with methacrylaldehyde co-treated with alpha-pinene co-treated with Ozone] results in increased expression of RPL17-C18ORF32 mRNA (PMID 32699268)
- [Air Pollutants results in increased abundance of [Acrolein co-treated with methacrylaldehyde co-treated with alpha-pinene co-treated with Ozone]] which results in increased expression of RPL17-C18ORF32 mRNA (PMID 32699268)
- [Acrolein co-treated with methacrylaldehyde co-treated with alpha-pinene co-treated with Ozone] results in increased oxidation of RPL18 mRNA (PMID 32699268)
- [Acrolein co-treated with methacrylaldehyde co-treated with Ozone] results in decreased expression of RPL18 mRNA (PMID 32845096)
- [Air Pollutants results in increased abundance of [Acrolein co-treated with methacrylaldehyde co-treated with alpha-pinene co-treated with Ozone]] which results in increased oxidation of RPL18 mRNA (PMID 32699268)
- [Acrolein co-treated with methacrylaldehyde co-treated with Ozone] results in increased oxidation of RPL22 mRNA (PMID 32845096)
- [Acrolein co-treated with methacrylaldehyde co-treated with alpha-pinene co-treated with Ozone] results in increased expression of RPL27A mRNA (PMID 32699268)
- [Air Pollutants results in increased abundance of [Acrolein co-treated with methacrylaldehyde co-treated with alpha-pinene co-treated with Ozone]] which results in increased expression of RPL27A mRNA (PMID 32699268)
- [Acrolein co-treated with methacrylaldehyde co-treated with alpha-pinene co-treated with Ozone] results in increased oxidation of RPL29 mRNA (PMID 32699268)
- [Air Pollutants results in increased abundance of [Acrolein co-treated with methacrylaldehyde co-treated with alpha-pinene co-treated with Ozone]] which results in increased oxidation of RPL29 mRNA (PMID 32699268)
- [Acrolein co-treated with methacrylaldehyde co-treated with Ozone] results in increased oxidation of RPL35 mRNA (PMID 32845096)
- [Acrolein co-treated with methacrylaldehyde co-treated with alpha-pinene co-treated with Ozone] results in increased expression of RPL36A mRNA (PMID 32699268)
- [Air Pollutants results in increased abundance of [Acrolein co-treated with methacrylaldehyde co-treated with alpha-pinene co-treated with Ozone]] which results in increased expression of RPL36A mRNA (PMID 32699268)
- [Acrolein co-treated with methacrylaldehyde co-treated with alpha-pinene co-treated with Ozone] results in increased oxidation of RPL6 mRNA (PMID 32699268)
- [Acrolein co-treated with methacrylaldehyde co-treated with Ozone] results in increased oxidation of RPL6 mRNA (PMID 32845096)
- [Air Pollutants results in increased abundance of [Acrolein co-treated with methacrylaldehyde co-treated with alpha-pinene co-treated with Ozone]] which results in increased oxidation of RPL6 mRNA (PMID 32699268)
- [Acrolein co-treated with methacrylaldehyde co-treated with alpha-pinene co-treated with Ozone] results in increased expression of RPL9 mRNA (PMID 32699268)
- [Air Pollutants results in increased abundance of [Acrolein co-treated with methacrylaldehyde co-treated with alpha-pinene co-treated with Ozone]] which results in increased expression of RPL9 mRNA (PMID 32699268)
- [Acrolein co-treated with methacrylaldehyde co-treated with alpha-pinene co-treated with Ozone] results in decreased expression of RPS15A mRNA (PMID 32699268)
- [Air Pollutants results in increased abundance of [Acrolein co-treated with methacrylaldehyde co-treated with alpha-pinene co-treated with Ozone]] which results in decreased expression of RPS15A mRNA (PMID 32699268)
- [Acrolein co-treated with methacrylaldehyde co-treated with alpha-pinene co-treated with Ozone] results in decreased expression of RPS17 mRNA (PMID 32699268)
- [Acrolein co-treated with methacrylaldehyde co-treated with Ozone] results in increased oxidation of RPS17 mRNA (PMID 32845096)
- [Air Pollutants results in increased abundance of [Acrolein co-treated with methacrylaldehyde co-treated with alpha-pinene co-treated with Ozone]] which results in decreased expression of RPS17 mRNA (PMID 32699268)
- [Acrolein co-treated with methacrylaldehyde co-treated with alpha-pinene co-treated with Ozone] results in increased expression of RPS2 mRNA (PMID 32699268)
- [Acrolein co-treated with methacrylaldehyde co-treated with Ozone] results in increased expression of RPS2 mRNA (PMID 32845096)
- [Air Pollutants results in increased abundance of [Acrolein co-treated with methacrylaldehyde co-treated with alpha-pinene co-treated with Ozone]] which results in increased expression of RPS2 mRNA (PMID 32699268)
- [Acrolein co-treated with methacrylaldehyde co-treated with alpha-pinene co-treated with Ozone] results in increased expression of RPS27L mRNA (PMID 32699268)
- [Air Pollutants results in increased abundance of [Acrolein co-treated with methacrylaldehyde co-treated with alpha-pinene co-treated with Ozone]] which results in increased expression of RPS27L mRNA (PMID 32699268)
- [Acrolein co-treated with methacrylaldehyde co-treated with alpha-pinene co-treated with Ozone] affects the expression of RPS3 mRNA (PMID 32699268)
- [Air Pollutants results in increased abundance of [Acrolein co-treated with methacrylaldehyde co-treated with alpha-pinene co-treated with Ozone]] which affects the expression of RPS3 mRNA (PMID 32699268)
- [Acrolein co-treated with methacrylaldehyde co-treated with Ozone] results in increased oxidation of RPS3A mRNA (PMID 32845096)
- [Acrolein co-treated with methacrylaldehyde co-treated with alpha-pinene co-treated with Ozone] results in increased oxidation of RPS6KA1 mRNA (PMID 32699268)
- [Acrolein co-treated with methacrylaldehyde co-treated with Ozone] results in increased oxidation of RPS6KA1 mRNA (PMID 32845096)
- [Air Pollutants results in increased abundance of [Acrolein co-treated with methacrylaldehyde co-treated with alpha-pinene co-treated with Ozone]] which results in increased oxidation of RPS6KA1 mRNA (PMID 32699268)
- [Acrolein co-treated with methacrylaldehyde co-treated with alpha-pinene co-treated with Ozone] results in increased oxidation of RPS6KA2 mRNA (PMID 32699268)
- [Air Pollutants results in increased abundance of [Acrolein co-treated with methacrylaldehyde co-treated with alpha-pinene co-treated with Ozone]] which results in increased oxidation of RPS6KA2 mRNA (PMID 32699268)
- [Acrolein co-treated with methacrylaldehyde co-treated with alpha-pinene co-treated with Ozone] results in decreased expression of RPS7 mRNA (PMID 32699268)
- [Air Pollutants results in increased abundance of [Acrolein co-treated with methacrylaldehyde co-treated with alpha-pinene co-treated with Ozone]] which results in decreased expression of RPS7 mRNA (PMID 32699268)
- [Acrolein co-treated with methacrylaldehyde co-treated with alpha-pinene co-treated with Ozone] results in decreased expression of RPTOR mRNA (PMID 32699268)
- [Air Pollutants results in increased abundance of [Acrolein co-treated with methacrylaldehyde co-treated with alpha-pinene co-treated with Ozone]] which results in decreased expression of RPTOR mRNA (PMID 32699268)
- [Acrolein co-treated with methacrylaldehyde co-treated with alpha-pinene co-treated with Ozone] results in increased expression of RPUSD4 mRNA (PMID 32699268)
- [Air Pollutants results in increased abundance of [Acrolein co-treated with methacrylaldehyde co-treated with alpha-pinene co-treated with Ozone]] which results in increased expression of RPUSD4 mRNA (PMID 32699268)
- [Acrolein co-treated with methacrylaldehyde co-treated with alpha-pinene co-treated with Ozone] results in decreased expression of RRAGD mRNA (PMID 32699268)
- [Air Pollutants results in increased abundance of [Acrolein co-treated with methacrylaldehyde co-treated with alpha-pinene co-treated with Ozone]] which results in decreased expression of RRAGD mRNA (PMID 32699268)
- [Acrolein co-treated with methacrylaldehyde co-treated with alpha-pinene co-treated with Ozone] results in decreased expression of and results in increased oxidation of RRBP1 mRNA (PMID 32699268)
- [Air Pollutants results in increased abundance of [Acrolein co-treated with methacrylaldehyde co-treated with alpha-pinene co-treated with Ozone]] which results in decreased expression of and results in increased oxidation of RRBP1 mRNA (PMID 32699268)
- [Acrolein co-treated with methacrylaldehyde co-treated with alpha-pinene co-treated with Ozone] results in increased oxidation of RSL1D1 mRNA (PMID 32699268)
- [Acrolein co-treated with methacrylaldehyde co-treated with Ozone] results in increased oxidation of RSL1D1 mRNA (PMID 32845096)
- [Air Pollutants results in increased abundance of [Acrolein co-treated with methacrylaldehyde co-treated with alpha-pinene co-treated with Ozone]] which results in increased oxidation of RSL1D1 mRNA (PMID 32699268)
- [Acrolein co-treated with methacrylaldehyde co-treated with alpha-pinene co-treated with Ozone] results in increased expression of RSRC1 mRNA (PMID 32699268)
- [Air Pollutants results in increased abundance of [Acrolein co-treated with methacrylaldehyde co-treated with alpha-pinene co-treated with Ozone]] which results in increased expression of RSRC1 mRNA (PMID 32699268)
- [Acrolein co-treated with methacrylaldehyde co-treated with alpha-pinene co-treated with Ozone] results in decreased expression of RSRC2 mRNA (PMID 32699268)
- [Air Pollutants results in increased abundance of [Acrolein co-treated with methacrylaldehyde co-treated with alpha-pinene co-treated with Ozone]] which results in decreased expression of RSRC2 mRNA (PMID 32699268)
- [Acrolein co-treated with methacrylaldehyde co-treated with alpha-pinene co-treated with Ozone] results in decreased expression of RSRP1 mRNA (PMID 32699268)
- [Air Pollutants results in increased abundance of [Acrolein co-treated with methacrylaldehyde co-treated with alpha-pinene co-treated with Ozone]] which results in decreased expression of RSRP1 mRNA (PMID 32699268)
- [Acrolein co-treated with methacrylaldehyde co-treated with alpha-pinene co-treated with Ozone] results in increased oxidation of RTEL1 mRNA (PMID 32699268)
- [Air Pollutants results in increased abundance of [Acrolein co-treated with methacrylaldehyde co-treated with alpha-pinene co-treated with Ozone]] which results in increased oxidation of RTEL1 mRNA (PMID 32699268)
- [Acrolein co-treated with methacrylaldehyde co-treated with alpha-pinene co-treated with Ozone] results in increased expression of RTTN mRNA (PMID 32699268)
- [Air Pollutants results in increased abundance of [Acrolein co-treated with methacrylaldehyde co-treated with alpha-pinene co-treated with Ozone]] which results in increased expression of RTTN mRNA (PMID 32699268)
- [Acrolein co-treated with methacrylaldehyde co-treated with alpha-pinene co-treated with Ozone] results in increased oxidation of RUFY1 mRNA (PMID 32699268)
- [Air Pollutants results in increased abundance of [Acrolein co-treated with methacrylaldehyde co-treated with alpha-pinene co-treated with Ozone]] which results in increased oxidation of RUFY1 mRNA (PMID 32699268)
- [Acrolein co-treated with methacrylaldehyde co-treated with alpha-pinene co-treated with Ozone] results in increased oxidation of RUFY2 mRNA (PMID 32699268)
- [Air Pollutants results in increased abundance of [Acrolein co-treated with methacrylaldehyde co-treated with alpha-pinene co-treated with Ozone]] which results in increased oxidation of RUFY2 mRNA (PMID 32699268)
- [Acrolein co-treated with methacrylaldehyde co-treated with alpha-pinene co-treated with Ozone] results in increased oxidation of RUSC1 mRNA (PMID 32699268)
- [Air Pollutants results in increased abundance of [Acrolein co-treated with methacrylaldehyde co-treated with alpha-pinene co-treated with Ozone]] which results in increased oxidation of RUSC1 mRNA (PMID 32699268)
- [Acrolein co-treated with methacrylaldehyde co-treated with alpha-pinene co-treated with Ozone] results in increased oxidation of RUVBL2 mRNA (PMID 32699268)
- [Air Pollutants results in increased abundance of [Acrolein co-treated with methacrylaldehyde co-treated with alpha-pinene co-treated with Ozone]] which results in increased oxidation of RUVBL2 mRNA (PMID 32699268)
- [Acrolein co-treated with methacrylaldehyde co-treated with alpha-pinene co-treated with Ozone] results in decreased expression of RWDD1 mRNA (PMID 32699268)
- [Air Pollutants results in increased abundance of [Acrolein co-treated with methacrylaldehyde co-treated with alpha-pinene co-treated with Ozone]] which results in decreased expression of RWDD1 mRNA (PMID 32699268)
- [Acrolein co-treated with methacrylaldehyde co-treated with alpha-pinene co-treated with Ozone] affects the expression of SACS mRNA (PMID 32699268)
- [Air Pollutants results in increased abundance of [Acrolein co-treated with methacrylaldehyde co-treated with alpha-pinene co-treated with Ozone]] which affects the expression of SACS mRNA (PMID 32699268)
- [Acrolein co-treated with methacrylaldehyde co-treated with alpha-pinene co-treated with Ozone] affects the expression of SAMHD1 mRNA (PMID 32699268)
- [Air Pollutants results in increased abundance of [Acrolein co-treated with methacrylaldehyde co-treated with alpha-pinene co-treated with Ozone]] which affects the expression of SAMHD1 mRNA (PMID 32699268)
- [Acrolein co-treated with methacrylaldehyde co-treated with alpha-pinene co-treated with Ozone] results in increased oxidation of SAP30BP mRNA (PMID 32699268)
- [Air Pollutants results in increased abundance of [Acrolein co-treated with methacrylaldehyde co-treated with alpha-pinene co-treated with Ozone]] which results in increased oxidation of SAP30BP mRNA (PMID 32699268)
- [Acrolein co-treated with methacrylaldehyde co-treated with alpha-pinene co-treated with Ozone] results in increased oxidation of SAR1B mRNA (PMID 32699268)
- [Air Pollutants results in increased abundance of [Acrolein co-treated with methacrylaldehyde co-treated with alpha-pinene co-treated with Ozone]] which results in increased oxidation of SAR1B mRNA (PMID 32699268)
- [Acrolein co-treated with methacrylaldehyde co-treated with alpha-pinene co-treated with Ozone] results in decreased expression of SARM1 mRNA (PMID 32699268)
- [Air Pollutants results in increased abundance of [Acrolein co-treated with methacrylaldehyde co-treated with alpha-pinene co-treated with Ozone]] which results in decreased expression of SARM1 mRNA (PMID 32699268)
- [Acrolein co-treated with methacrylaldehyde co-treated with alpha-pinene co-treated with Ozone] results in increased oxidation of SCAMP2 mRNA (PMID 32699268)
- [Air Pollutants results in increased abundance of [Acrolein co-treated with methacrylaldehyde co-treated with alpha-pinene co-treated with Ozone]] which results in increased oxidation of SCAMP2 mRNA (PMID 32699268)
- [Acrolein co-treated with methacrylaldehyde co-treated with alpha-pinene co-treated with Ozone] results in increased expression of SCAMP3 mRNA (PMID 32699268)
- [Air Pollutants results in increased abundance of [Acrolein co-treated with methacrylaldehyde co-treated with alpha-pinene co-treated with Ozone]] which results in increased expression of SCAMP3 mRNA (PMID 32699268)
- [Acrolein co-treated with methacrylaldehyde co-treated with alpha-pinene co-treated with Ozone] results in increased oxidation of SCARB2 mRNA (PMID 32699268)
- [Air Pollutants results in increased abundance of [Acrolein co-treated with methacrylaldehyde co-treated with alpha-pinene co-treated with Ozone]] which results in increased oxidation of SCARB2 mRNA (PMID 32699268)
- [Acrolein co-treated with methacrylaldehyde co-treated with alpha-pinene co-treated with Ozone] results in increased oxidation of SCRIB mRNA (PMID 32699268)
- [Air Pollutants results in increased abundance of [Acrolein co-treated with methacrylaldehyde co-treated with alpha-pinene co-treated with Ozone]] which results in increased oxidation of SCRIB mRNA (PMID 32699268)
- [Acrolein co-treated with methacrylaldehyde co-treated with alpha-pinene co-treated with Ozone] results in increased oxidation of SCYL1 mRNA (PMID 32699268)
- [Air Pollutants results in increased abundance of [Acrolein co-treated with methacrylaldehyde co-treated with alpha-pinene co-treated with Ozone]] which results in increased oxidation of SCYL1 mRNA (PMID 32699268)
- [Acrolein co-treated with methacrylaldehyde co-treated with alpha-pinene co-treated with Ozone] results in increased oxidation of SDC1 mRNA (PMID 32699268)
- [Air Pollutants results in increased abundance of [Acrolein co-treated with methacrylaldehyde co-treated with alpha-pinene co-treated with Ozone]] which results in increased oxidation of SDC1 mRNA (PMID 32699268)
- [Acrolein co-treated with methacrylaldehyde co-treated with alpha-pinene co-treated with Ozone] results in decreased expression of SDCBP mRNA (PMID 32699268)
- [Air Pollutants results in increased abundance of [Acrolein co-treated with methacrylaldehyde co-treated with alpha-pinene co-treated with Ozone]] which results in decreased expression of SDCBP mRNA (PMID 32699268)
- [Acrolein co-treated with methacrylaldehyde co-treated with alpha-pinene co-treated with Ozone] results in increased oxidation of SDCCAG8 mRNA (PMID 32699268)
- [Air Pollutants results in increased abundance of [Acrolein co-treated with methacrylaldehyde co-treated with alpha-pinene co-treated with Ozone]] which results in increased oxidation of SDCCAG8 mRNA (PMID 32699268)
- [Acrolein co-treated with methacrylaldehyde co-treated with alpha-pinene co-treated with Ozone] results in increased oxidation of SDF4 mRNA (PMID 32699268)
- [Air Pollutants results in increased abundance of [Acrolein co-treated with methacrylaldehyde co-treated with alpha-pinene co-treated with Ozone]] which results in increased oxidation of SDF4 mRNA (PMID 32699268)
- [Acrolein co-treated with methacrylaldehyde co-treated with alpha-pinene co-treated with Ozone] results in decreased expression of SDHA mRNA (PMID 32699268)
- [Air Pollutants results in increased abundance of [Acrolein co-treated with methacrylaldehyde co-treated with alpha-pinene co-treated with Ozone]] which results in decreased expression of SDHA mRNA (PMID 32699268)
- [Acrolein co-treated with methacrylaldehyde co-treated with alpha-pinene co-treated with Ozone] results in decreased expression of SDHB mRNA (PMID 32699268)
- [Air Pollutants results in increased abundance of [Acrolein co-treated with methacrylaldehyde co-treated with alpha-pinene co-treated with Ozone]] which results in decreased expression of SDHB mRNA (PMID 32699268)
- [Acrolein co-treated with methacrylaldehyde co-treated with alpha-pinene co-treated with Ozone] results in increased oxidation of SEC14L1 mRNA (PMID 32699268)
- [Air Pollutants results in increased abundance of [Acrolein co-treated with methacrylaldehyde co-treated with alpha-pinene co-treated with Ozone]] which results in increased oxidation of SEC14L1 mRNA (PMID 32699268)
- [Acrolein co-treated with methacrylaldehyde co-treated with alpha-pinene co-treated with Ozone] results in increased oxidation of SEC16A mRNA (PMID 32699268)
- [Air Pollutants results in increased abundance of [Acrolein co-treated with methacrylaldehyde co-treated with alpha-pinene co-treated with Ozone]] which results in increased oxidation of SEC16A mRNA (PMID 32699268)
- [Acrolein co-treated with methacrylaldehyde co-treated with alpha-pinene co-treated with Ozone] results in increased oxidation of SEC24C mRNA (PMID 32699268)
- [Air Pollutants results in increased abundance of [Acrolein co-treated with methacrylaldehyde co-treated with alpha-pinene co-treated with Ozone]] which results in increased oxidation of SEC24C mRNA (PMID 32699268)
- [Acrolein co-treated with methacrylaldehyde co-treated with alpha-pinene co-treated with Ozone] results in decreased expression of SEC31B mRNA (PMID 32699268)
- [Air Pollutants results in increased abundance of [Acrolein co-treated with methacrylaldehyde co-treated with alpha-pinene co-treated with Ozone]] which results in decreased expression of SEC31B mRNA (PMID 32699268)
- [Acrolein co-treated with methacrylaldehyde co-treated with alpha-pinene co-treated with Ozone] results in increased oxidation of SEH1L mRNA (PMID 32699268)
- [Air Pollutants results in increased abundance of [Acrolein co-treated with methacrylaldehyde co-treated with alpha-pinene co-treated with Ozone]] which results in increased oxidation of SEH1L mRNA (PMID 32699268)
- [Acrolein co-treated with methacrylaldehyde co-treated with alpha-pinene co-treated with Ozone] results in increased oxidation of SELENBP1 mRNA (PMID 32699268)
- [Air Pollutants results in increased abundance of [Acrolein co-treated with methacrylaldehyde co-treated with alpha-pinene co-treated with Ozone]] which results in increased oxidation of SELENBP1 mRNA (PMID 32699268)
- [Acrolein co-treated with methacrylaldehyde co-treated with alpha-pinene co-treated with Ozone] results in decreased expression of SEMA3F mRNA (PMID 32699268)
- [Air Pollutants results in increased abundance of [Acrolein co-treated with methacrylaldehyde co-treated with alpha-pinene co-treated with Ozone]] which results in decreased expression of SEMA3F mRNA (PMID 32699268)
- [Acrolein co-treated with methacrylaldehyde co-treated with alpha-pinene co-treated with Ozone] results in decreased expression of SEMA4F mRNA (PMID 32699268)
- [Air Pollutants results in increased abundance of [Acrolein co-treated with methacrylaldehyde co-treated with alpha-pinene co-treated with Ozone]] which results in decreased expression of SEMA4F mRNA (PMID 32699268)
- [Acrolein co-treated with methacrylaldehyde co-treated with alpha-pinene co-treated with Ozone] results in decreased expression of SENP6 mRNA (PMID 32699268)
- [Air Pollutants results in increased abundance of [Acrolein co-treated with methacrylaldehyde co-treated with alpha-pinene co-treated with Ozone]] which results in decreased expression of SENP6 mRNA (PMID 32699268)
- [Acrolein co-treated with methacrylaldehyde co-treated with Ozone] results in increased oxidation of SEPT2 mRNA (PMID 32845096)
- [Acrolein co-treated with methacrylaldehyde co-treated with Ozone] results in increased oxidation of SEPT6 mRNA (PMID 32845096)
- [Acrolein co-treated with methacrylaldehyde co-treated with Ozone] results in increased oxidation of SEPT8 mRNA (PMID 32845096)
- [Acrolein co-treated with methacrylaldehyde co-treated with alpha-pinene co-treated with Ozone] results in increased oxidation of SEPTIN2 mRNA (PMID 32699268)
- [Air Pollutants results in increased abundance of [Acrolein co-treated with methacrylaldehyde co-treated with alpha-pinene co-treated with Ozone]] which results in increased oxidation of SEPTIN2 mRNA (PMID 32699268)
- [Acrolein co-treated with methacrylaldehyde co-treated with alpha-pinene co-treated with Ozone] results in increased oxidation of SEPTIN4 mRNA (PMID 32699268)
- [Air Pollutants results in increased abundance of [Acrolein co-treated with methacrylaldehyde co-treated with alpha-pinene co-treated with Ozone]] which results in increased oxidation of SEPTIN4 mRNA (PMID 32699268)
- [Acrolein co-treated with methacrylaldehyde co-treated with alpha-pinene co-treated with Ozone] results in increased oxidation of SEPTIN8 mRNA (PMID 32699268)
- [Air Pollutants results in increased abundance of [Acrolein co-treated with methacrylaldehyde co-treated with alpha-pinene co-treated with Ozone]] which results in increased oxidation of SEPTIN8 mRNA (PMID 32699268)
- [Acrolein co-treated with methacrylaldehyde co-treated with alpha-pinene co-treated with Ozone] affects the expression of SEPTIN9 mRNA (PMID 32699268)
- [Acrolein co-treated with methacrylaldehyde co-treated with Ozone] results in increased expression of SEPTIN9 mRNA (PMID 32845096)
- [Air Pollutants results in increased abundance of [Acrolein co-treated with methacrylaldehyde co-treated with alpha-pinene co-treated with Ozone]] which affects the expression of SEPTIN9 mRNA (PMID 32699268)
- [Acrolein co-treated with methacrylaldehyde co-treated with alpha-pinene co-treated with Ozone] results in decreased expression of SERAC1 mRNA (PMID 32699268)
- [Air Pollutants results in increased abundance of [Acrolein co-treated with methacrylaldehyde co-treated with alpha-pinene co-treated with Ozone]] which results in decreased expression of SERAC1 mRNA (PMID 32699268)
- [Acrolein co-treated with methacrylaldehyde co-treated with alpha-pinene co-treated with Ozone] results in increased expression of SERF2 mRNA (PMID 32699268)
- [Air Pollutants results in increased abundance of [Acrolein co-treated with methacrylaldehyde co-treated with alpha-pinene co-treated with Ozone]] which results in increased expression of SERF2 mRNA (PMID 32699268)
- [Acrolein co-treated with methacrylaldehyde co-treated with alpha-pinene co-treated with Ozone] results in decreased expression of SERHL2 mRNA (PMID 32699268)
- [Air Pollutants results in increased abundance of [Acrolein co-treated with methacrylaldehyde co-treated with alpha-pinene co-treated with Ozone]] which results in decreased expression of SERHL2 mRNA (PMID 32699268)
- [Acrolein co-treated with methacrylaldehyde co-treated with alpha-pinene co-treated with Ozone] results in increased oxidation of SERINC3 mRNA (PMID 32699268)
- [Air Pollutants results in increased abundance of [Acrolein co-treated with methacrylaldehyde co-treated with alpha-pinene co-treated with Ozone]] which results in increased oxidation of SERINC3 mRNA (PMID 32699268)
